Curated chemical-gene interactions, Comparative Toxicogenomics Database
Organism: Rattus norvegicus

The compound results in decreased activity of protein:
- Kcnn2 (PMID 10696100)

Effects on cell and tissue processes:
- the compound results in increased evoked excitatory postsynaptic potential, in CA1 Region, Hippocampal, Pyramidal Cells (PMID 34536444)
- the compound results in increased positive regulation of neuronal action potential, in Embryo, Mammalian, Hippocampus, Neurons, Cells, Cultured (PMID 34536444)
- the compound inhibits the reaction [Melatonin results in decreased regulation of blood pressure], in Cardiovascular System (PMID 19018803)
- the compound results in increased regulation of blood pressure, in Blood Vessels (PMID 3354717)
- the compound results in increased regulation of heart rate, in Heart (PMID 3354717)
- the compound results in increased trans-synaptic signaling, in Embryo, Mammalian, Hippocampus, Neurons, Cells, Cultured (PMID 34536444)

Compound: bicuculline methiodide (MeSH C017069)
